Target: TCF7L2
Organism: Homo sapiens
Identifier: Q6FHW4

Regulation collected from pathway and interaction resources:
1. Signalling regulators without a cited paper, each acts on TCF7L2: CSNK2A1, CSNK2A2 [iPTMnet]

Intercellular roles and location: intracellular
NetPath pathways: Inhibitor of differentiation (ID); Wnt